One subsystem of Ankrah2021 - Genome scale metabolic model of Drosophila gut microbe Acetobacter pomorum (BioModels MODEL2002040003), a genome-scale metabolic model of Acetobacter pomorum: 1 reaction and 4 genes.

reaction | equation | compartment | EC | gene rule | PMID
Retinol dehydrogenase (all-trans) | NAD+ + Retinol <=> H+ + NADH + Retinal | cytoplasm | 1.1.1.1 | ApDm4_0494 or ApDm4_1179 or ApDm4_2068 or ApDm4_1863 | -

Subsystem: Retinol metabolism